Reaction: 15-cis-phytoene (CHEBI:27787) + 4 FAD (CHEBI:16238) => lycopene (CHEBI:15948) + 4 FADH2 (CHEBI:17877)

Catalytic residues:
- Asp149 (Asp149 in PDB 4dgk chain A): proton acceptor, proton donor
- Arg152 (Arg152 in PDB 4dgk chain A): increase acidity
- Arg148 (Arg148 in PDB 4dgk chain A): increase acidity
- Glu31 (Glu31 in PDB 4dgk chain A, CATH 3.50.50.60): electrostatic stabiliser

Mechanism proposal 1 (rating 3 of 3): This reaction is FAD-dependent. It begins with Arg152 and Arg148 polarising a C-C double bond on the substrate and acidifying the neighbouring saturated carbons, facilitating the dehydrogenation. Dehydrogenation starts by Asp149 accepting a hydrogen and FAD accepting a hydride from the substrate. Asp149 then donates a proton to a cis double bond and creates a positive charge, stabilised by FADH-. The dehydrogenation step repeats four times and the isomerisation step once. It is not known after which dehydrogenation the isomerisation occurs. Here, is its shown in the first step for simplicity.
Step 1. Arg152 and Arg148 polarise the C = C double bond, thereby acidifying the neighbouring C-H functionality. Asp149 abstracts a proton from the substrate, facilitating a hydride transfer to FAD from the substrate and forms a C-C double bond. Following this, a cis to trans isomerisation occurs in the substrate.
Step 2. FADH- accepts a proton to stabilise the negative charge following hydride addition. FADH2 then leaves the active site and is replaced by a new FAD while also regenerating the native state of the enzyme. This step is inferred by the curator.
Step 3. Asp149 deprotonates a saturated bond, allowing FAD to abstract a hydride. Arg152 and Arg148 acidify the saturated bond while Glu31 binds the FAD in place.
Step 4. FADH- accepts a proton to stabilise the negative charge following hydride addition. FADH2 then leaves the active site and is replaced by a new FAD while also regenerating the native state of the enzyme. This step is inferred by the curator.
Step 5. Asp149 removes a proton from a saturated bond, allowing FAD to abstract a hydride. Arg152 and Arg148 acidify the saturated bond while Glu31 binds the FAD in place using electrostatic interactions.
Step 6. FADH- accepts a proton to stabilise the negative charge following hydride addition. FADH2 then leaves the active site and is replaced by a new FAD while also regenerating the native state of the enzyme.
Step 7. Arg152 and Arg148 polarise the C = C double bond, thereby acidifying the neighbouring C-H functionality. Asp149 abstracts a proton from the substrate, facilitating a hydride transfer to FAD from the substrate and forms a C-C double bond.
Step 8. FADH- accepts a proton to stabilise the negative charge following hydride addition. FADH2 then leaves the active site and is replaced by a new FAD while also regenerating the native state of the enzyme. This step is inferred by the curator.
Chemical components: inferred reaction step, overall product formed, hydride transfer, atom stereo change, redox reaction, bond polarisation, overall reactant used, intramolecular rearrangement, proton transfer
References: (PMID:22745782); (PMID:1400305)

The enzyme is Phytoene desaturase (lycopene-forming) (EC 1.3.99.31), M-CSA entry 969. Reference protein: crtI (P21685) of Pantoea ananas (Erwinia uredovora).
CRTI-type phytoene desaturase is an enzyme present in bacteria and fungi. The main role of the enzyme is the conversion of cis-phytoene, a 40-carbon molecule with a single cis bond, into all-trans lycopene. This reaction is a part of carotenoid synthesis. The CRTI gene encoding the enzyme is researched because of its importance in fortifying foods with provitamin A, for example Golden Rice, used to combat vitamin A malnutrition.
